Equation: 3-amino-2,4-dihydroxybenzoate + S-adenosyl-L-methionine = 3-amino-2-hydroxy-4-methoxybenzoate + S-adenosyl-L-homocysteine + H(+)
Left side:
- 3-amino-2,4-dihydroxybenzoate: CHEBI:180657; formula C7H6NO4, charge -1; SMILES Nc1c(O)ccc(C(=O)[O-])c1O
- S-adenosyl-L-methionine [S-adenosyl-L-methionine zwitterion]: CHEBI:59789; formula C15H23N6O5S, charge 1; SMILES C[S+](CC[C@H]([NH3+])C(=O)[O-])C[C@H]1O[C@@H](n2cnc3c(N)ncnc32)[C@H](O)[C@@H]1O
Right side:
- 3-amino-2-hydroxy-4-methoxybenzoate: CHEBI:180662; formula C8H8NO4, charge -1; SMILES COc1ccc(C(=O)[O-])c(O)c1N
- S-adenosyl-L-homocysteine [S-adenosyl-L-homocysteine zwitterion]: CHEBI:57856; formula C14H20N6O5S, charge 0; SMILES Nc1ncnc2c1ncn2[C@@H]1O[C@H](CSCC[C@H]([NH3+])C(=O)[O-])[C@@H](O)[C@H]1O
- H(+) [hydron]: CHEBI:15378; formula H, charge 1; SMILES [H+]
Reaction SMILES (left to right): NC1=C(O)C=CC(C(=O)[O-])=C1O.C[S+](CC[C@H]([NH3+])C(=O)[O-])C[C@H]1O[C@@H](N2C=NC3=C2N=CN=C3N)[C@H](O)[C@@H]1O>>COC1=C(N)C(O)=C(C(=O)[O-])C=C1.NC1=NC=NC2=C1N=CN2[C@@H]1O[C@H](CSCC[C@H]([NH3+])C(=O)[O-])[C@@H](O)[C@H]1O.[H+]
Status: approved, chemically balanced.

Enzymes curated in Swiss-Prot (1 proteins, 1 organisms):
- Streptomyces cremeus: creN (A0A0K2JL91; physiological direction left-to-right; experimental; PMID:26278892)

Literature: PMID:26278892

Enzyme classification: EC 2.1.1.380, 3-amino-4-hydroxybenzoate 4-O-methyltransferase
Cross-references: MetaCyc RXN-21733; KEGG R12928
Rhea entry RHEA:69000.
